USP7 mediates deubiquitination of UHRF1, preventing autoubiquitination and degradation of UHRF1 (Human).
GO-CAM causal activity model. Organism: Homo sapiens.
Gene products: DNMT1, SUV39H1, UHRF1, USP7

Activities:
1. cysteine-type deubiquitinase activity, enabled by USP7 [direct assay: PMID 22411829]
   input: UHRF1 [PMID 22411829]
   part of: negative regulation of proteasomal ubiquitin-dependent protein catabolic process [PMID 22411829]
   directly negatively regulates (-) step 2 (UHRF1 ubiquitin protein ligase activity) [direct assay: PMID 22411829]

2. ubiquitin protein ligase activity, enabled by UHRF1 [direct assay: PMID 22411829]
   input: UHRF1 [PMID 22411829]
   part of: ubiquitin-dependent protein catabolic process [PMID 22411829]
   directly negatively regulates (-) step 3 (UHRF1 histone H3K18 ubiquitin ligase activity) [direct assay: PMID 22411829]

3. histone H3K18 ubiquitin ligase activity, enabled by UHRF1 [direct assay: PMID 27595565]
   occurs in: replication fork [PMID 17673620]
   part of: protein localization to chromatin (part of chromosomal DNA methylation maintenance following DNA replication) [PMID 27595565]
   indirectly positively regulates (+) step 4 (SUV39H1 histone H3K9 trimethyltransferase activity) [direct assay: PMID 39631394]
   provides input for step 5 (DNMT1 histone H3K18ub reader activity) [direct assay: PMID 27595565]

4. histone H3K9 trimethyltransferase activity, enabled by SUV39H1 [direct assay: PMID 10949293]
   occurs in: heterochromatin [PMID 10949293]
   part of: heterochromatin formation [PMID 10949293]

5. histone H3K18ub reader activity, enabled by DNMT1 [direct assay: PMID 29053958]
   occurs in: heterochromatin [PMID 29053958]
   part of: chromosomal DNA methylation maintenance following DNA replication [PMID 26070743]
   directly positively regulates (+) step 6 (DNMT1 DNA (cytosine-5-)-methyltransferase activity) [direct assay: PMID 29053958]

6. DNA (cytosine-5-)-methyltransferase activity, enabled by DNMT1 [direct assay: PMID 21745816]
   occurs in: heterochromatin [PMID 29053958]
   part of: chromosomal DNA methylation maintenance following DNA replication [PMID 26070743]